Pathway: isopentenyl diphosphate biosynthesis via DXP pathway
Organism: Bacillus mycoides (strain KBAB4) (Bacillus weihenstephanensis)

Class: Isoprenoid biosynthesis

Sub-pathway: isopentenyl diphosphate from 1-deoxy-D-xylulose 5-phosphate
Step 2 of 6: 2-C-methyl-D-erythritol 4-phosphate cytidylyltransferase, gene ispD (BcerKBAB4_0080), UniProt A9VN98, EC 2.7.7.60
  2-C-methyl-D-erythritol 4-phosphate + CTP + H(+) = 4-CDP-2-C-methyl-D-erythritol + diphosphate [RHEA:13429]
  Function: Catalyzes the formation of 4-diphosphocytidyl-2-C-methyl-D-erythritol from CTP and 2-C-methyl-D-erythritol 4-phosphate (MEP).
  Evidence for the pathway: by sequence model
Step 3 of 6: 4-diphosphocytidyl-2-C-methyl-D-erythritol kinase, gene ispE (BcerKBAB4_0040), UniProt A9VN58, EC 2.7.1.148
  4-CDP-2-C-methyl-D-erythritol + ATP = 4-CDP-2-C-methyl-D-erythritol 2-phosphate + ADP + H(+) [RHEA:18437]
  Function: Catalyzes the phosphorylation of the position 2 hydroxy group of 4-diphosphocytidyl-2C-methyl-D-erythritol.
  Evidence for the pathway: by sequence model
Step 4 of 6: 2-C-methyl-D-erythritol 2,4-cyclodiphosphate synthase, gene ispF (BcerKBAB4_0081), UniProt A9VN99, EC 4.6.1.12
  4-CDP-2-C-methyl-D-erythritol 2-phosphate = 2-C-methyl-D-erythritol 2,4-cyclic diphosphate + CMP [RHEA:23864]
  Cofactors: a divalent metal cation
  Evidence for the pathway: by sequence model
Step 5 of 6: 4-hydroxy-3-methylbut-2-en-1-yl diphosphate synthase (flavodoxin), gene ispG (BcerKBAB4_4131), UniProt A9VH61, EC 1.17.7.3
  (2E)-4-hydroxy-3-methylbut-2-enyl diphosphate + oxidized [flavodoxin] + H2O + 2 H(+) = 2-C-methyl-D-erythritol 2,4-cyclic diphosphate + reduced [flavodoxin] [RHEA:43604]
  Cofactors: [4Fe-4S] cluster
  Function: Converts 2C-methyl-D-erythritol 2,4-cyclodiphosphate (ME-2,4cPP) into 1-hydroxy-2-methyl-2-(E)-butenyl 4-diphosphate.
  Evidence for the pathway: by sequence model
Step 6 of 6: 4-hydroxy-3-methylbut-2-enyl diphosphate reductase, gene ispH (BcerKBAB4_4140), UniProt A9VHR7, EC 1.17.7.4
  isopentenyl diphosphate + 2 oxidized [2Fe-2S]-[ferredoxin] + H2O = (2E)-4-hydroxy-3-methylbut-2-enyl diphosphate + 2 reduced [2Fe-2S]-[ferredoxin] + 2 H(+) [RHEA:24488]
  dimethylallyl diphosphate + 2 oxidized [2Fe-2S]-[ferredoxin] + H2O = (2E)-4-hydroxy-3-methylbut-2-enyl diphosphate + 2 reduced [2Fe-2S]-[ferredoxin] + 2 H(+) [RHEA:24825]
  Cofactors: [4Fe-4S] cluster
  Function: Catalyzes the conversion of 1-hydroxy-2-methyl-2-(E)-butenyl 4-diphosphate (HMBPP) into a mixture of isopentenyl diphosphate (IPP) and dimethylallyl diphosphate (DMAPP). Acts in the terminal step of the DOXP/MEP pathway for isoprenoid precursor biosynthesis.
  Evidence for the pathway: by sequence model
